SynGO synapse annotation of Scrn1
GO-CAM causal activity model. Organism: Rattus norvegicus.
Rationale: While the evidence is weak, immunofluorescence staining of SCRN1 using rabbit anti-SCRN1 (Sigma, HPA024517, RRID:AB_2184811) shows presynaptic localization of SCRN1 by co-localization with vGlut1 (presynaptic marker). The antibody is validated in supplementary Fig EV1I and EV1J where neuronal staining of SCRN1 is reduced in neurons expressing an shRNA against SCRN1. EV1H displays that the antibody used for SCRN1 is specific and does not cross-react with other isoforms. In addition, human SCRN1a was fused to GFP and expressed in rat primary hippocampal neurons. Presynaptic co-localization of SCRN1-GFP and Syt1 staining is observed and shown in figure EV1 F. The presynaptic phenotype in SCRN1 knockdown neurons was rescued by expressing wild-type GFP-SCRN1, indicating that SCRN1-GFP construct retains its function despite the GFP tagging. 11/01/2021 Dnyanada: The co-localisation of SCRN1 with the presynaptic marker Syt1 (Figure 1I) should be considered with scepticism as the experiment does not include a negative control (post-synaptic marker) to indicate an exclusive presynaptic localization. The paper also shows that GFP-SCRN1 colocalises with the ER luminal marker TagRFP-ER in hippocampal neurons (Figure 2) indicating its localisation in the presynaptic SER. However, the generic term "presynapse" was chosen as it is based on overexpression of the gene and fails to represent its endogenous location.. Experimental description: Dissociated hippocampal and cortical neuron cultures were prepared from embryonic day 18 rat pups of mixed gender.

Annotated activities:
1. activity of Scrn1 [cell-based assay, confocal microscopy, immunodetection assay: PMID 31441084]
   occurs in: presynapse (part of hippocampal formation) [PMID 31441084]

Gene products: Scrn1